microRNA: mmu-miR-217-5p
Species: Mus musculus
Database: miRTarBase
Content: experimentally tested microRNA to target interactions; genes are those of the organism named

Repressed targets with strong evidence (2):
- Pten (phosphatase and tensin homolog): Luciferase reporter assay, Western blot (site UAAAAAGAAAUUAGAGUUGCAGUA); PMID 19543271
- Sirt1 (sirtuin 1): ELISA, Immunoblot, Luciferase reporter assay, qRT-PCR; PMID 25797648

Weak evidence from HITS-CLIP, PMID 21258322 (1):
- Zfp459 (zinc finger protein 459)

Weak evidence from HITS-CLIP, PMID 23142080 (1):
- Mtf2 (metal response element binding transcription factor 2)

Weak evidence from HITS-CLIP, PMID 23597149 (1):
Trpm3

Weak evidence from HITS-CLIP, PMID 25083871 (2):
Eif2ak3, Zbtb41
